Pathway figure: TOP2B in Pol II promoter-proximal pausing regulation
Paper: DNA topological regulation in RNA polymerase II transcription. Heeyoun Bunch, et al. Cell Mol Biol Lett. 2026;31(NA). PMC13041028, F4
Text mining of the figure suggests these Homo sapiens genes: EGR1, TOP2B, TRIM28, BRCA1, ATM
Text mining of the figure suggests these Mus musculus genes: Egr1, Top2b, Trim28, Brca1, Atm

Caption: TOP2B in Pol II promoter-proximal pausing regulation. In the left panel, Pol II pausing is established by Pol II pausing inducing factors including NELF and DSIF and stabilized by TRIM28. G4 and R-loop in the promoter, and TSS and the nucleosome ahead of stalled Pol II impose torsional stresses and contribute to Pol II pausing. At EGR1, a representative Pol II pausing-harboring gene, TOP2B is associated with the promoter and TSS. The BRCA1–BARD1 complex ubiquitinates TOP2B at the CTD (marked as a black triangle with a letter ub), which enhances the TOP2B–DNA interaction. A gene-specific, DNA binding transcription factor, ELK1 is bound to the promoter. In the right panel, upon the reception of signals that activate the MAPK pathway, ERK2 is phosphorylated (marked with a star with a letter p) and translocated into the nucleus. ERK2 phosphorylates and activates ELK1 and TOP2B. TOP2B catalysis, presumably relaxing both the negative and positive supercoiling, generates DSB to activate ATM and DNA-PK. ATM phosphorylates BRCA1 at S1524, which interferes the BRCA1–BARD1 complex with ubiquitinating TOP2B. Lack of ubiquitination facilitates TOP2B to better mobilize since the TOP2B–DNA affinity is compromised. ATM phosphorylates and activates DNA-PK, and both PI3K-like kinases phosphorylate TRIM28 at S824 and γH2AX. Phosphorylated TRIM28 and DNA-PK function as potent transcriptional activators in Pol II elongation
